Possible Homo sapiens genes, matched automatically to the figure's text: FEN1, DNA2, PIF1, LIG1

Caption: Model for an alternative Okazaki fragment-processing pathway in vivo. A, during DNA replication, at a sequence that has the potential to form secondary structure, a fold-back will form in the template DNA. The Okazaki fragment downstream of the fold-back is synthesized normally. A primer is laid down upstream of the template secondary structure. Note that the RNA portion of the primer is not depicted for simplicity. B, pol δ will be slowed as it extends the primer through the secondary structure. A gap between the extended primer and the downstream primer will remain. C, meanwhile, the fragment upstream of the internal fragment will be synthesized normally. D, when it reaches the internal fragment, flap lengthening factors, such as Pif1 activity or acetylation of the nucleases, may create a long flap. The long flap will then fold-back on itself. Neither the FEN1-only pathway nor the two-nuclease pathway can process the fold-back flap. E, Pif1 will bind a gap between the fold-back and the remaining downstream annealed region and, working with strand displacement synthesis from the upstream primer, unwind the entire internal Okazaki fragment. This synthesis will convert the fold-back region of the template to double strands that will no longer be capable of forming secondary structure. F, pol δ will then continue synthesis through the gap until it reaches the downstream fragment. G, conventional flap processing will produce a nick that LigI will then seal. The red lines represent segments with potential to form secondary structures.
Paper: An Alternative Pathway for Okazaki Fragment Processing. Jason E. Pike, et al. J Biol Chem. 2010 Dec 31;285(53):41712-41723. PMC3009898, F6
Pathway figure: Model for an alternative Okazaki fragment-processing pathway in vivo
